Relations of Homo sapiens CPA2 in Comparative Toxicogenomics Database, through Pathway Commons

CPA2 is affected by Aflatoxin B2 alpha [PMID 30157460]; N(alpha)-methyl-L-tryptophan [PMID 31054353]; aflatoxin B1 [PMID 27153756, 30157460]; benzo[e]pyrene [PMID 30157460]; methapyrilene [PMID 30157460]; methylarsonous acid [PMID 18448484]; sodium arsenite [PMID 18448484].